Gene cluster studied by experiment.
Organism: Bacteroides uniformis
Genome: NZ_NFHS01000001.1, 745835-779958
Loci: B5G17_RS02980-B5G17_RS03130
Evidence: sequence homology analysis
PMID: 31275257

Genes in order:

B5G17_RS02975, 1-173 (+): AAA domain-containing protein
B5G17_RS02980, 178-2442 (+): DUF2357 domain-containing protein
B5G17_RS02985, 2689-3168 (+): DNA-binding protein
B5G17_RS02990, 3295-3522 (+): DUF4248 domain-containing protein
B5G17_RS02995, 3656-4108 (+): DUF4890 domain-containing protein
B5G17_RS03000, 4170-4718 (+): DUF4738 domain-containing protein
B5G17_RS03005, 4768-5445 (+): transcription factor, Trans_reg_C
B5G17_RS03010, 5442-6731 (+): signal transduction protein, HisKA
B5G17_RS03015, 6824-7264 (+): PepSY-like domain-containing protein
B5G17_RS03020, 7301-7804 (+): PepSY-like domain-containing protein
B5G17_RS03025, 7892-9103 (-): L-serine ammonia-lyase
B5G17_RS03030, 9160-11697 (-): endonuclease MutS2
B5G17_RS19105, 12819-12914 (+): hypothetical protein
B5G17_RS03040, 13303-16026 (+): AAA family ATPase
B5G17_RS03060, 16849-17139 (+): DNA-binding protein
B5G17_RS03065, 17531-18067 (+): hypothetical protein
B5G17_RS03070, 18097-19173 (+): alpha/beta hydrolase
B5G17_RS03075, 19180-20235 (-): winged helix DNA-binding domain-containing protein
B5G17_RS03085, 20424-21569 (+): hypothetical protein
B5G17_RS03090, 21572-22315 (+): transporter, TC 3.A.1.132.8
B5G17_RS03095, 22308-23264 (+): ABC transporter permease
B5G17_RS03105, 23927-26464 (+): CAZyme, GH2
B5G17_RS03110, 26511-29624 (-): transporter, TC 2.A.21.9.2
B5G17_RS03115, 29805-30509 (-): hypothetical protein
B5G17_RS03120, 30691-31239 (+): signal transduction protein, Sigma70_r2,Sigma70_r4_2
B5G17_RS03125, 31240-32568 (+): PorT family protein
B5G17_RS03130, 32745-34124 (+): CAZyme, GH3

The entry described above is host glycan degradation locus of Bacteroides uniformis (PUL0108).